# PKP2
Type: protein
Organism: Homo sapiens
Identifier: Q99959
Protein name: Plakophilin-2

Targets:
1. PKP2 down-regulates Epithelial-mesenchymal_transition (phenotype) (indirect). PMID 16314317
2. PKP2 stabilizes DSP by binding. PMID 22781308